Kinetic measurements of one enzymatic reaction
Neurospora crassa: nitronate monooxygenase (EC 1.13.12.16), ncd-2 (Q01284). Source: Involvement of a flavosemiquinone in the enzymatic oxidation of nitroalkanes catalyzed by 2-nitropropane dioxygenase (PMID 15582992).
  - forward direction
  - forward direction; rate law Sequential; recombinant; pH 8, 30 °C; kcat/Km(Propyl-2-nitronate) 3100 ± 200 M^-1 s^-1, Km(O2) 3e-05 ± 1e-06 M, kcat 15 ± 1 s^-1, kcat/Km(O2) 5e+05 ± 1e+04 M^-1 s^-1, Ki(Propyl-2-nitronate) 0.015 ± 0.001 M, Km(Propyl-2-nitronate) 0.0049 ± 0.0001 M

Reaction: O2 + 2 Propyl-2-nitronate <-> 2 Acetone + 2 Nitrite (SABIO-RK)
MetaNetX Reaction: MNXR133904